MIDN (Homo sapiens): relations recorded in Comparative Toxicogenomics Database
Gene-to-gene relations here were derived automatically, often by joining two papers through a shared chemical. They need not mean that one gene acts on the other.

MIDN has its expression controlled by NOG [PMID 27188386].
MIDN is affected by 2-methylcholine [PMID 21179406]; Arsenic [PMID 27838757]; Copper [PMID 24690739]; aflatoxin B1 [PMID 22100608]; all-trans-retinoic acid [PMID 33167477]; aristolochic acid A [PMID 33212167]; bisphenol A [PMID 25047013, 30816183, 34947998]; cisplatin [PMID 27594783]; copper(II) sulfate [PMID 19549813]; cyclosporin A [PMID 25562108]; dicrotophos [PMID 28302478]; disulfiram [PMID 24690739]; dorsomorphin [PMID 27188386]; doxorubicin [PMID 29803840]; hydroquinone O-beta-D-glucopyranoside [PMID 17103032]; kojic acid [PMID 16595896]; levonorgestrel [PMID 19074003]; methylmercury chloride [PMID 23179753]; ozone [PMID 35430440]; paracetamol [PMID 21420995, 29067470]; quercetin [PMID 21632981]; testosterone undecanoate [PMID 19074003]; trichostatin A [PMID 26272509, 27188386]; tunicamycin [PMID 29453283]; urethane [PMID 28818685].
MIDN is affected by valproic acid [PMID 23179753, 25979313, 26272509, 27188386, 29154799]; vorinostat [PMID 27188386].